Reaction: ATP + PER2 peptide <-> ADP + phosphorylated PER2 peptide (SABIO-RK)

Homo sapiens: non-specific serine/threonine protein kinase (EC 2.7.11.1), CSNK1D (P48730). Source: Casein kinase iδ mutations in familial migraine and advanced sleep phase (PMID 23636092).
  PER2 peptide + ATP => ADP + phosphorylated PER2 peptide; tissue blood; rate law Michaelis-Menten; recombinant; pH 7.5, 25 °C; concentration(unknown compound) 1e-08 to 2e-08 M, Km(PER2 peptide) 0.0006358 ± 0.0001314 M, concentration(PER2 peptide) 1e-06 to 0.0005 M, Vmax 3.067 ± 0.4067 M s^-1 M^-1, concentration(ATP) 1e-06 to 0.0005 M
  ATP + PER2 peptide => phosphorylated PER2 peptide + ADP; tissue blood